Regulog: SO4468 - Shewanellaceae
Species: Shewanellaceae
Database: RegPrecise 3
Regulator family: TetR
Regulator type: Transcription factor
Regulation mode: repressor
Genomes: Shewanella sp MR-4 (2 genes); Shewanella sp MR-7 (2 genes); Shewanella sp ANA-3 (2 genes); Shewanella oneidensis MR-1 (2 genes); Shewanella piezotolerans WP3 (4 genes); Shewanella denitrificans OS217 (4 genes); Shewanella putrefaciens CN-32 (5 genes); Shewanella baltica OS155 (4 genes); Shewanella amazonensis SB2B (2 genes); Shewanella sp W3-18-1 (5 genes); Shewanella sediminis HAW-EB3 (3 genes)
Most common sites: CTAGACGACTGGTCTACTAA, CTAGACGACTGGTCTAATTT, TTAGACGACTGGTCTACTAA, CTAGACGACCGGTCTAATTT, CTAGACGACTGGTCTAATAT, CTAGACGACCGGTCTAATAC

Regulated gene orthologs, most conserved first:
- SO4468 (Transcriptional regulator, TetR family): 11 of 11 genomes (Shewmr4_0261, Shewmr7_3760, Shewana3_0262, SO_4468, swp_0257, Sden_1388, Sputcn32_0378, Sbal_0272, Sama_0476, Sputw3181_0228, Ssed_0287)
- SO4469 (Alcohol dehydrogenase, iron-containing): 9 of 11 genomes (Shewmr4_0260, Shewmr7_3761, Shewana3_0261, SO_4469, swp_0256, Sputcn32_0377, Sbal_0271, Sputw3181_0227, Ssed_0286)
- Sbal_0270 (ThiJ/PfpI family protein): 6 of 11 genomes (swp_0255, Sden_1386, Sputcn32_0376, Sbal_0270, Sputw3181_0226, Ssed_0285)
- Sbal_0269 (Glutathione S-transferase (EC 2.5.1.18)): 5 of 11 genomes (swp_0254, Sden_1385, Sputcn32_0375, Sbal_0269, Sputw3181_0225)
- Sden_1387 (Putative oxidoreductase YncB): 2 of 11 genomes (Sden_1387, Sama_0475)
